MNXR163895: L-tryptophan,tetrahydropteridine:oxygen oxidoreductase (5-hydroxylating)

Reaction: 4a-Hydroxy-5,6,7,8-tetrahydropteridine (MNXM1096346) + 5-hydroxy-L-tryptophan (MNXM730546) = 5,6,7,8-tetrahydropteridine (MNXM1371545) + O2 (MNXM735438) + L-tryptophan (MNXM741553)
Not balanced or not checked.
Compounds:
- 4a-Hydroxy-5,6,7,8-tetrahydropteridine (MNXM1096346; keggC:C22239), C6H10N4O, charge 0, SMILES OC12CN=CN=C1NCCN2
- 5-hydroxy-L-tryptophan (MNXM730546; chebi:58266), C11H12N2O3, charge 0, SMILES [NH3+][C@@H](CC1=CNC2=C1C=C(O)C=C2)C(=O)[O-]
- 5,6,7,8-tetrahydropteridine (MNXM1371545; chebi:28889), C6H8N4, charge 0, SMILES C1=NC=C2NCCNC2=N1
- O2 (MNXM735438; chebi:15379), O2, charge 0, SMILES O=O
- L-tryptophan (MNXM741553; chebi:57912), C11H12N2O2, charge 0, SMILES [NH3+][C@@H](CC1=CNC2=C1C=CC=C2)C(=O)[O-]
EC numbers: 1.14.16.4 (tryptophan 5-monooxygenase)

The same reaction in each source database:
- KEGG R12542 (L-tryptophan,tetrahydropteridine:oxygen oxidoreductase (5-hydroxylating)): L-Tryptophan + Tetrahydropteridine + Oxygen <=> 5-Hydroxy-L-tryptophan + 4a-Hydroxy-5,6,7,8-tetrahydropteridine
